Pathway figure: Proposed phenanthrene degradation pathway in candidate Desulfatiglans TRIP_1.Names below the arrows indicate the genes identified in the genome of this bacteria potentially involved in the respective reaction
Paper: Metabolic reconstruction of the genome of candidate Desulfatiglans TRIP_1 and identification of key candidate enzymes for anaerobic phenanthrene degradation. Ivana Kraiselburd, et al. Environ Microbiol. 2019 Apr;21(4):1267-1286. PMC6849830, F3

Caption: Proposed phenanthrene degradation pathway in candidate Desulfatiglans TRIP_1.Names below the arrows indicate the genes identified in the genome of this bacteria potentially involved in the respective reaction. Stars indicate that gene expression was detected by proteomic analyses, whereas triangles indicate that gene expression was detected by transcriptomics. Lightning bolt and underline compounds represent enzymatic activity and metabolites detected by Himmelberg et al., respectively.
